Organism: Homo sapiens
Source: HGNC, mainclass

Members (4):
- PRICKLE1, PRICKLE2, PRICKLE3, PRICKLE4

Category: Prickle planar cell polarity proteins